hsa-miR-6759-5p
Homo sapiens, miRTarBase

Content: experimentally tested microRNA to target interactions; genes are those of the organism named

Weak evidence from HITS-CLIP, PMID 19536157 (2):
SCRT1, SDK2

Weak evidence from HITS-CLIP, PMID 23824327 (9):
ARHGAP18, KLHL12, NAV2, RABGEF1, SIN3A, SLC22A6, SYNGAP1, TMEM50A, ZNF581

Weak evidence from HITS-CLIP, PMID 24906430 (1):
RAB7A

Weak evidence from HITS-CLIP, PMID 27418678 (2):
AMPD3, ANO8

Weak evidence from HITS-CLIP, PMID 28735896 (1):
AMFR

Weak evidence from PAR-CLIP, HITS-CLIP, PMID 21572407 (1):
NLRP9

Weak evidence from PAR-CLIP, PMID 20371350 (6):
INSIG1, ID4, DNAJC24, RNF4, SOX5, POLDIP2

Weak evidence from PAR-CLIP, PMID 21572407 (4):
ARSJ RIMOC1 SMCR8 VMA21

Weak evidence from PAR-CLIP, PMID 22012620 (1):
MCFD2

Weak evidence from PAR-CLIP, PMID 23446348 (5):
- ZNF703 (zinc finger protein 703)
- VEGFA (vascular endothelial growth factor A)
- H2BC26 (H2B clustered histone 26)
- H3C10 (H3 clustered histone 10)
- CHAF1B (chromatin assembly factor 1 subunit B)

Weak evidence from PAR-CLIP, PMID 23592263 (12):
FLVCR1, H3C14, H3C15, IFITM1, NEK7, PLIN3, SETD1B, SETD5, SYT2, TENT4A, UBE2Q1, ZC3H12B

Weak evidence from PAR-CLIP, PMID 24398324 (1):
KMT2D

Weak evidence from PAR-CLIP, PMID 26701625 (9):
CAPNS1, CDKN1A, HNRNPU, MAFK, ONECUT3, S100A16, SIAH2, VASP, VPS26B

Weak evidence from PAR-CLIP, PMID 27292025 (2):
RAB5C REEP4
